Curated chemical-gene interactions, Comparative Toxicogenomics Database
Organism: Homo sapiens

Effects on cell and tissue processes:
- [bisphenol F affects metabolic process] which affects the abundance of the compound, in Colon (PMID 34774955)

Compound: N-acetylputrescine (MeSH C026212)
